A KEGG ortholog group

Reactions catalysed:
2-Phospho-D-glycerate <=> 3-Phospho-D-glycerate (R01518)

Pathways:
Glycolysis / Gluconeogenesis (map00010)
Glycine, serine and threonine metabolism (map00260)
Methane metabolism (map00680)
Metabolic pathways (map01100)
Biosynthesis of secondary metabolites (map01110)
Microbial metabolism in diverse environments (map01120)
Carbon metabolism (map01200)
Biosynthesis of amino acids (map01230)

Modules:
Glycolysis (Embden-Meyerhof pathway), glucose => pyruvate (M00001)
Glycolysis, core module involving three-carbon compounds (M00002)
Gluconeogenesis, oxaloacetate => fructose-6P (M00003)

Functional classification:
Enzymes > 5. Isomerases > 5.4  Intramolecular transferases > 5.4.2  Phosphotransferases (phosphomutases) > 5.4.2.11  phosphoglycerate mutase (2,3-diphosphoglycerate-dependent)

This ortholog is 2,3-bisphosphoglycerate-dependent phosphoglycerate mutase.
KEGG ortholog K15634
Symbol: gpmB
EC: 5.4.2.11

Genes in model organisms:
Arabidopsis thaliana (thale cress): AT3G50520
Escherichia coli K-12 MG1655: ytjC
Oryza sativa japonica (Japanese rice): 9270925

Cross-references:
COG: COG0406
GO: 0004619

References:
Johnsen U and Schonheit P. Characterization of cofactor-dependent and cofactor-independent phosphoglycerate mutases from Archaea. Extremophiles 11:647-57 (2007) doi:10.1007/s00792-007-0094-x
